Causal activity model. Organism: Mus musculus.

1. L-aspartate N-acetyltransferase activity, enabled by Nat8l [mutant phenotype: PMID 24155240]
   occurs in: mitochondrial matrix (part of neuron) [PMID 24155240]
   part of: aspartate metabolic process [PMID 28077719]
   provides input for step 2 (carboxylic acid transmembrane transporter activity)
2. carboxylic acid transmembrane transporter activity
   ends in: cytosol (part of neuron)
   part of: carboxylic acid transport (part of aspartate metabolic process)
   primary input: N-acetyl-L-aspartic acid
   starts from: mitochondrial matrix (part of neuron)
   provides input for step 3 (carboxylic acid transmembrane transporter activity)
3. carboxylic acid transmembrane transporter activity
   ends in: extracellular region
   part of: carboxylic acid transport (part of aspartate metabolic process)
   primary input: N-acetyl-L-aspartic acid
   starts from: cytosol (part of neuron)
   provides input for step 4 (Slc13a3 organic acid:sodium symporter activity)
4. organic acid:sodium symporter activity, enabled by Slc13a3 [sequence orthology: PMID 15836629]
   ends in: cytosol (part of oligodendrocyte)
   occurs in: plasma membrane (part of oligodendrocyte) [PMID 15836629]
   part of: carboxylic acid transport (part of aspartate metabolic process) [PMID 15836629]
   primary input: N-acetyl-L-aspartic acid [PMID 15836629]
   starts from: extracellular region [PMID 15836629]
   provides input for step 5 (Aspa aspartoacylase activity)
5. aspartoacylase activity, enabled by Aspa [direct assay: PMID 12706335]
   occurs in: cytosol (part of oligodendrocyte) [PMID 12706335]
   part of: aspartate metabolic process [PMID 28077719]

Gene products: Aspa, Nat8l, Slc13a3

Model: Aspartate metabolic process 1 (Mouse)